iSB619: Extracellular exchange
Organism: Staphylococcus aureus subsp. aureus N315
84 reactions.

Boundary reactions, extracellular space, leaves the system: Meso-2,6-Diaminoheptanedioate; Citrate-Mg; N-Acetyl-D-glucosamine; N-Acetylneuraminate; Adenosine; 2-Oxoglutarate; D-Alanine; L-Alanine; L-Arginine; L-Aspartate; Biotin; Choline; CO2; Co2+; L-Carnitine; Copper; L-Cysteine; Cytidine; Ethanol; Formate; D-Fructose; Galactitol; D-Gluconate; L-Glutamate; Glycine; D-Glyceraldehyde; Glycine betaine; Glycerol 3-phosphate; Glycerol; Guanine; Hexadecanoate (n-C16:0); L-Histidine; L-Isoleucine; Potassium; D-Lactate; L-Lactate; Lactose; L-Leucine; L-Lysine; L-Malate; Maltose; D-Mannose; L-Methionine; Magnesium; Manganese; D-Mannitol; Zinc; Molybdate; Sodium; Nicotinamide; Ammonium; Nickel; Nitrite; Nitrate; Ornithine; L-Phenylalanine; Protoheme; Putrescine; D-Ribose; Salicin; L-Serine; Spermidine; Sucrose; L-Threonine; Thymidine; Trehalose; L-Tryptophan; L-Tyrosine; Uracil; Urea; Uridine; L-Valine; Xanthine.

Boundary reactions, extracellular space, both ways: Cytosine; Fe2+; D-Glucose; H2O; H+; Nicotinate; O2; Phosphate; L-Proline; Sulfate; Thiamin.